A KEGG ortholog group

[Reactions catalysed]
Formate + ATP + 1-(5'-Phosphoribosyl)-5-amino-4-imidazolecarboxamide <=> ADP + Orthophosphate + 1-(5'-Phosphoribosyl)-5-formamido-4-imidazolecarboxamide (R06975)

[Pathways]
Purine metabolism (map00230)
Metabolic pathways (map01100)
Biosynthesis of secondary metabolites (map01110)

[Modules]
De novo purine biosynthesis, PRPP + glutamine => IMP (M00048)

[Functional classification]
Enzymes > 6. Ligases > 6.3  Forming carbon-nitrogen bonds > 6.3.4  Other carbon-nitrogen ligases > 6.3.4.23  formate---phosphoribosylaminoimidazolecarboxamide ligase

The ortholog described above: 5-formaminoimidazole-4-carboxamide-1-(beta)-D-ribofuranosyl 5'-monophosphate synthetase
KEGG ortholog K06863
Symbol: purP
EC: 6.3.4.23

[Cross-references]
COG: COG1759

[References]
Ownby K et al. A Methanocaldococcus jannaschii archaeal signature gene encodes for a 5-formaminoimidazole-4-carboxamide-1-beta-D-ribofuranosyl 5'-monophosphate synthetase. A new enzyme in purine biosynthesis. J Biol Chem 280:10881-7 (2005) doi:10.1074/jbc.M413937200
Zhang Y et al. Crystal structure and function of 5-formaminoimidazole-4-carboxamide ribonucleotide synthetase from Methanocaldococcus jannaschii. Biochemistry 47:205-17 (2008) doi:10.1021/bi701406g
